One subsystem of iG2583_1286, a genome-scale metabolic model of Escherichia coli O55:H7 str. CB9615: 1 reaction and 2 genes.

1. Glutamate synthase (NADPH), EC 1.4.1.13
   2-Oxoglutarate + L-Glutamine + H+ + NADPH -> 2 L-Glutamate + NADP+  (cytosol)
   Genes: gltB [G2583_3938] and gltD [G2583_3939]

Genes: gltB, gltD

Subsystem: Glutamate metabolism